A biochemical reaction

Equation
Lycopene <=> delta-Carotene

Compounds
* Lycopene (C05432, C40H56)
* delta-Carotene (C08586, C40H56)

Substrate-product pairs
* Lycopene / delta-Carotene (RC01612)

Pathways
* Carotenoid biosynthesis (map00906)
* Metabolic pathways (map01100)
* Biosynthesis of secondary metabolites (map01110)

Modules
* Lutein biosynthesis, plants, lycopene => lutein (M01040)

This reaction is carotenoid psi-end group lyase (decyclizing).
KEGG reaction R06963

Enzymes
* lycopene epsilon-cyclase (EC 5.5.1.18)

Orthologs
* lycopene epsilon-cyclase (lcyE, crtL2, K06444): Arabidopsis LUT2

Comment
* lycopene epsilon cyclase

Cross-references
* RHEA: 53127

References
* Cunningham FX Jr et al. Functional analysis of the beta and epsilon lycopene cyclase enzymes of Arabidopsis reveals a mechanism for control of cyclic carotenoid formation. Plant Cell 8:1613-26 (1996) PMID:8837512
* Cunningham FX Jr and Gantt E. One ring or two? Determination of ring number in carotenoids by lycopene epsilon-cyclases. Proc Natl Acad Sci U S A 98:2905-10 (2001) PMID:11226339
